Regulog: AmtR - Nocardiaceae
Species: Nocardiaceae
Database: RegPrecise 3
Biological process: Nitrogen metabolism
Effector: GlnK-AMP, signal transduction protein
Regulator family: TetR
Regulator type: Transcription factor
Regulation mode: repressor
Genomes: Rhodococcus sp. RHA1 (1 genes); Rhodococcus erythropolis PR4 (5 genes); Nocardia farcinica IFM 10152 (6 genes); Rhodococcus opacus B4 (5 genes)
Most common sites: AATATCTGTCGCTCGATAGTTTTC, GAAAACTATCAATCGACAGTTATT, AATAACTGTCGATTGATAGTTTTC, AATATCTGTCGGTTGATAGTTTTG, CAAAACTATCAACCGACAGATATT, AATATCTGTCGATCGATAGTTTTC

Regulated gene orthologs, most conserved first:
- amtR (Transcriptional regulator of urea utilization, TetR family): 4 of 4 genomes (RHA1_ro06918, RER_29510, nfa22230, ROP_68870)
- uctT (Urea carboxylase-related transporter, Amino acid permease family): 3 of 4 genomes (RER_29520, nfa22220, ROP_68880)
- amt1 (Urea carboxylase-related aminomethyltransferase (EC 2.1.2.10)): 3 of 4 genomes (RER_29530, nfa22210, ROP_68890)
- amt2 (Urea carboxylase-related aminomethyltransferase (EC 2.1.2.10)): 3 of 4 genomes (RER_29540, nfa22200, ROP_68900)
- ucaA (Urea carboxylase (EC 6.3.4.6)): 3 of 4 genomes (RER_29550, nfa22190, ROP_68910)
- ucaB (Allophanate hydrolase (EC 3.5.1.54)): 1 of 4 genomes (nfa22180)
